A compound

Properties:
- Formula: C6H10S2
- Exact mass: 146.0224
- Mol weight: 146.28

Name of this compound: Diallyl disulfide
KEGG compound C08369

Cross-references:
- CAS: 2179-57-9
- PubChem: 10565
- ChEBI: 4488
- KNApSAcK: C00001243
- NIKKAJI: J1.800G
